RHEA:15201: 6-hydroxymellein O-methyltransferase

Enzyme classification: EC 2.1.1.108, 6-hydroxymellein O-methyltransferase
Equation: 6-hydroxymellein + S-adenosyl-L-methionine = 6-methoxymellein + S-adenosyl-L-homocysteine + H(+)
Participants:
- 6-hydroxymellein: CHEBI:16368; formula C10H10O4, charge 0; SMILES C[C@@H]1Cc2cc(O)cc(O)c2C(=O)O1
- S-adenosyl-L-methionine [S-adenosyl-L-methionine zwitterion]: CHEBI:59789; formula C15H23N6O5S, charge 1; SMILES C[S+](CC[C@H]([NH3+])C(=O)[O-])C[C@H]1O[C@@H](n2cnc3c(N)ncnc32)[C@H](O)[C@@H]1O
- 6-methoxymellein: CHEBI:16252; formula C11H12O4, charge 0; SMILES COc1cc(O)c2c(c1)CC(C)OC2=O
- S-adenosyl-L-homocysteine [S-adenosyl-L-homocysteine zwitterion]: CHEBI:57856; formula C14H20N6O5S, charge 0; SMILES Nc1ncnc2c1ncn2[C@@H]1O[C@H](CSCC[C@H]([NH3+])C(=O)[O-])[C@@H](O)[C@H]1O
- H(+) [hydron]: CHEBI:15378; formula H, charge 1; SMILES [H+]
Reaction SMILES (left to right): [H][C@@]1(C)CC2=CC(O)=CC(O)=C2C(=O)O1.C[S+](CC[C@H]([NH3+])C(=O)[O-])C[C@H]1O[C@@H](N2C=NC3=C2N=CN=C3N)[C@H](O)[C@@H]1O>>COC1=CC(O)=C2C(=O)OC(C)CC2=C1.NC1=NC=NC2=C1N=CN2[C@@H]1O[C@H](CSCC[C@H]([NH3+])C(=O)[O-])[C@@H](O)[C@H]1O.[H+]
Status: approved, chemically balanced.
Gene Ontology function: GO:0030773 6-hydroxymellein O-methyltransferase activity
Cross-references: MetaCyc 6-HYDROXYMELLEIN-O-METHYLTRANSFERASE-RXN; KEGG R03934
Comment: Published in: Kurosaki, F. and Nishi, A. A methyltransferase for synthesis of the phytoalexin 6-methoxymellein in carrot cells. FEBS Lett. 227 (1988) 183–186.
